NPR1 (natriuretic peptide receptor A/guanylate cyclase A (atrionatriuretic peptide receptor A))
Signalling relations curated in SPIKE. Organism: Homo sapiens.

Interacts with: ATF7IP (Y2H) [PMID 15231748]; NPPA (IP) [PMID 16713569]